Automatic matches of the figure's words to Homo sapiens gene names (unchecked): RHOA, SMAD2, HEY, SMAD3, TSC1, TSC2, SMAD4, RHEB, APC, KEAP1, CTNNB1

Caption: Sulfide signaling pathway. SAM and Hcy promote the activation of caspases, leading to apoptosis, while H2S exerts an inhibitory effect. In the ERK1/2 pathway, SAH, Hcy, and H2S demonstrate a promoting role. Both SAM and H2S activate the PI3K/Akt pathway. H2S inhibits RhoA, β-catenin, and TGF-β/Smad signaling, whereas Hcy promotes β-catenin nuclear translocation but downregulate its protein expression. Additionally, SAM and H2S can suppress the activity of the STAT pathway. SAH enhances NF-κB pathway, while H2S has the opposite effect. Furthermore, H2S promotes the activation of Nrf2. Created with BioRender.com
Paper: Sulfide regulation and catabolism in health and disease. Yuanyuan Hou, et al. Signal Transduct Target Ther. 2025;10(NA). PMC12122839, F3
Pathway figure: Sulfide signaling pathway
